Organism: Saccharomyces cerevisiae S288C
EC: 3.1.4.37
Location: Golgi apparatus
General function: Involved in cyclic-nucleotide phosphodiesterase activity
Specific function: Involved in the metabolism of ADP-ribose 1',2'-cyclic phosphate which is produced as a consequence of tRNA splicing

Reactions
2',3'-cyclic AMP + water + hydron => Adenosine 2'-phosphate

Metabolites
Adenosine 2'-phosphate; 2',3'-cyclic AMP; hydron; water

Gene Ontology
Component: cell part; intracellular
Function: hydrolase activity; hydrolase activity, acting on ester bonds; phosphoric ester hydrolase activity; phosphoric diester hydrolase activity; cyclic-nucleotide phosphodiesterase activity; catalytic activity
Process: metabolic process; macromolecule metabolic process; cellular macromolecule metabolic process; RNA metabolic process

References
PMID 9133742, PMID 9169869, PMID 17322287, PMID 7929175, PMID 10734185, PMID 14562095, PMID 14562106

Protein: 2',3'-cyclic-nucleotide 3'-phosphodiesterase (CPD1, YGR247W, UniProt P53314); also called CPDase